Cyproconazole: biotransformation pathway (enviPath, EAWAG-SOIL)

Principal metabolites identified from 14C-triazole labelled Cyproconazole contain the 1,2,4- triazole moiety (CGA 71019), that is triazole [CGA 71019] and 1,2,4-triazol-1-yl acetic acid [CGA 142856]. These metabolites were observed at ~17% AR and ~7 % AR respectively under aerobic conditions (day 140). The notifier suggests that triazole is cleaved intact from the parent molecule before undergoing subsequent metabolism. Under aerobic conditions, triazole (Study CGA64250/4345) degrades to [1,2,4]-triazole-1-yl-acetic acid and 1,2,4- triazole-hydroxy, reaching a maximum of 7 % and ~3 % of applied radioactivity, respectively. Mineralisation to CO2 in the test soils reached a maximum of 32.22% of applied radioactivity in the silt loam soil. Corresponding levels in the sandy loam and loamy sand were 1.58 and 32.22 % AR respectively. Levels of NER were found to increase during the course of the incubation accounting for maximum of 66.6% of applied radioactivity in the sandy loam soil. Under anaerobic conditions (Study CGA71019/0062), triazole is observed to degrade slowly (DT50 81 days) to CGA 142856 (triazole acetic acid), which accumulates up to 50% after 122 days. Small amounts (2 % AR) of CGA 131013 (2-amino-1,2,4-triazol-1-yl propionic acid, also known as triazole alanine) are also formed under these conditions.

Transformation steps:
1. Cyproconazole (CC(C1CC1)C(CN2C=NC=N2)(C3=CC=C(C=C3)Cl)O) => 1,2,4 triazole acetic-acid (C(C(=O)O)N1C=NC=N1)
2. Cyproconazole (CC(C1CC1)C(CN2C=NC=N2)(C3=CC=C(C=C3)Cl)O) => CO2 (C(=O)=O)
3. 1,2,4 triazole (C1=NC=NN1) => 1,2,4 triazole acetic-acid (C(C(=O)O)N1C=NC=N1)
4. 1,2,4 triazole (C1=NC=NN1) => C1=NC(=NN1)O; rule SMIRKS [H][#6:1]1:[#7:2]:[#6:3]:[#7:4]([H]):[#7:5]:1>>[#8]-[#6:1]1:[#7:2]:[#6:3]:[#7:4]([H]):[#7:5]:1
5. C1=NC(=NN1)O => CO2 (C(=O)=O)